tesaglitazar
Mus musculus, Comparative Toxicogenomics Database, MeSH C501413

Tesaglitazar results in increased activity of protein:
- Ppara, Pparg (PMID 12401884)

Effects on cell and tissue processes:
- tesaglitazar promotes the reaction [[[1-Methyl-3-isobutylxanthine co-treated with INS1 protein] affects cellular lipid metabolic process] which results in increased abundance of Lipids], in 3T3-L1 Cells (PMID 34323617)
- tesaglitazar promotes the reaction [[[Dexamethasone co-treated with 1-Methyl-3-isobutylxanthine co-treated with INS1 protein] affects cellular lipid metabolic process] which results in increased abundance of Lipids], in 3T3-L1 Cells (PMID 34323617)
- tesaglitazar promotes the reaction [[[Dexamethasone co-treated with 1-Methyl-3-isobutylxanthine co-treated with INS1 protein] affects cellular lipid metabolic process] which results in increased abundance of Lipids], in Skull, Bone Marrow, Stromal Cells, Cell Line (PMID 34323617)
